Curated lipid reactions of one Mus musculus enzyme (SwissLipids):

1. octadecanoyl-CoA + sphinganine => CoA + H+ + N-(octadecanoyl)-sphinganine (RHEA:36548)
2. eicosanoyl-CoA + octadecasphinganine => CoA + N-(eicosanoyl)-sphinganine + H+ (RHEA:36556)
3. octadecasphinganine + docosanoyl-CoA => H+ + CoA + N-(docosanoyl)-sphinganine (RHEA:36536)
4. tetracosanoyl-CoA + octadecasphinganine => H+ + N-(tetracosanoyl)-sphinganine + CoA (RHEA:33592)
5. hexacosanoyl-CoA + octadecasphinganine => H+ + N-(hexacosanoyl)-sphinganine + CoA (RHEA:33352)
6. sphing-4-enine + octadecanoyl-CoA => CoA + H+ + N-(octadecanoyl)-sphing-4-enine (RHEA:36692)

Name of this entry: Cers4 (Ceramide synthase 4, Q9D6J1), Mus musculus.